Nucleotide Salvage Pathway in Escherichia coli APEC O1
Subsystem of iAPECO1_1312, a genome-scale metabolic model of Escherichia coli APEC O1. It holds 140 reactions and 77 genes.

1. 2',3'-cyclic-nucleotide phosphodiesterase (AMP) (periplasm) (23PDE7pp), EC 3.1.4.16
   2',3'-Cyclic AMP + H2O → 3 AMP + H+  (periplasm)
   Genes: APECO1_RS24510

2. 3'-nucleotidase (AMP) (periplasm) (3NTD7pp), EC 3.1.3.6
   3 AMP + H2O → Adenosine + Phosphate  (periplasm)
   Genes: APECO1_RS24510

3. 2',3'-cyclic-nucleotide phosphodiesterase (UMP) (periplasm) (23PDE2pp), EC 3.1.4.16
   2',3'-Cyclic UMP + H2O → 3 UMP + H+  (periplasm)
   Genes: APECO1_RS24510

4. 3'-nucleotidase (UMP) (periplasm) (3NTD2pp), EC 3.1.3.6
   3 UMP + H2O → Phosphate + Uridine  (periplasm)
   Genes: APECO1_RS24510

5. 2',3'-cyclic-nucleotide phosphodiesterase (CMP) (periplasm) (23PDE4pp), EC 3.1.4.16
   2',3'-Cyclic CMP + H2O → 3 CMP + H+  (periplasm)
   Genes: APECO1_RS24510

6. 3'-nucleotidase (CMP) (periplasm) (3NTD4pp), EC 3.1.3.6
   3 CMP + H2O → Cytidine + Phosphate  (periplasm)
   Genes: APECO1_RS24510

7. 2',3'-cyclic-nucleotide phosphodiesterase (GMP) (periplasm) (23PDE9pp), EC 3.1.4.16
   2',3'-Cyclic GMP + H2O → Guanosine 3 phosphate + H+  (periplasm)
   Genes: APECO1_RS24510

8. 3'-nucleotidase (GMP) (periplasm) (3NTD9pp), EC 3.1.3.6
   Guanosine 3 phosphate + H2O → Guanosine + Phosphate  (periplasm)
   Genes: APECO1_RS24510

9. Adenylate kinase (ADK1), EC 2.7.4.3
   AMP + ATP ⇌ 2 ADP  (cytosol)
   Genes: APECO1_RS02410

10. Adentylate kinase (GTP) (ADK3), EC 2.7.4.10, 2.7.4.4
   AMP + GTP ⇌ ADP + GDP  (cytosol)
   Genes: APECO1_RS02410

11. Adenylate cyclase (ADNCYC), EC 4.6.1.1
   ATP → CAMP + Diphosphate  (cytosol)
   Genes: APECO1_RS21660

12. 3',5'-cyclic-nucleotide phosphodiesterase (PDE1), EC 3.1.4.53, 3.1.4.17
   CAMP + H2O → AMP + H+  (cytosol)
   Genes: APECO1_RS08210

13. ADPribose diphosphatase (ADPRDP), EC 3.6.1.13
   ADPribose + H2O → AMP + 2 H+ + Alpha-D-Ribose 5-phosphate  (cytosol)
   Genes: APECO1_RS19440 or APECO1_RS17660

14. AMP nucleosidase (AMPN), EC 3.2.2.4
   AMP + H2O → Adenine + Alpha-D-Ribose 5-phosphate  (cytosol)
   Genes: APECO1_RS10905

15. Adenine deaminase (ADD), EC 3.5.4.2
   Adenine + H2O + H+ → Hypoxanthine + Ammonium  (cytosol)
   Genes: APECO1_RS20980

16. Hypoxanthine phosphoribosyltransferase (Hypoxanthine) (HXPRT), EC 2.4.2.8
   Hypoxanthine + 5-Phospho-alpha-D-ribose 1-diphosphate → IMP + Diphosphate  (cytosol)
   Genes: APECO1_RS01355 or APECO1_RS00685

17. 5'-nucleotidase (IMP) (NTD11), EC 3.1.3.5, 3.1.3.99
   H2O + IMP → Inosine + Phosphate  (cytosol)
   Genes: APECO1_RS15615

18. Inosine hydrolase (INSH), EC 3.2.2.8, 3.2.2.2, 3.2.2.1
   H2O + Inosine → Hypoxanthine + D-Ribose  (cytosol)
   Genes: APECO1_RS00150

19. Hypoxanthine dehydrogenase (HXAND), EC 1.17.1.4
   H2O + Hypoxanthine + Nicotinamide adenine dinucleotide → H+ + Nicotinamide adenine dinucleotide - reduced + Xanthine  (cytosol)
   Genes: APECO1_RS16285 and APECO1_RS16290 and xdhC

20. Purine-nucleoside phosphorylase (Xanthosine) (PUNP7), EC 2.4.2.1, 2.4.2.-
   Phosphate + Xanthosine ⇌ Alpha-D-Ribose 1-phosphate + Xanthine  (cytosol)
   Genes: APECO1_RS13555

21. Purine-nucleoside phosphorylase (Adenosine) (PUNP1), EC 2.4.2.1
   Adenosine + Phosphate ⇌ Adenine + Alpha-D-Ribose 1-phosphate  (cytosol)
   Genes: APECO1_RS25565

22. Adenine phosphoribosyltransferase (ADPT), EC 2.4.2.8, 2.4.2.7
   Adenine + 5-Phospho-alpha-D-ribose 1-diphosphate → AMP + Diphosphate  (cytosol)
   Genes: APECO1_RS02385

23. Purine-nucleoside phosphorylase (Deoxyadenosine) (PUNP2), EC 2.4.2.1
   Deoxyadenosine + Phosphate ⇌ 2-Deoxy-D-ribose 1-phosphate + Adenine  (cytosol)
   Genes: APECO1_RS25565

24. Deoxyuridine phosphorylase (DURIPP), EC 2.4.2.3, 2.4.2.1, 2.4.2.4, 2.4.2.2
   Deoxyuridine + Phosphate ⇌ 2-Deoxy-D-ribose 1-phosphate + Uracil  (cytosol)
   Genes: APECO1_RS25555 or APECO1_RS25565

25. Purine-nucleoside phosphorylase (Deoxyguanosine) (PUNP4), EC 2.4.2.1, 2.4.2.4
   Deoxyguanosine + Phosphate ⇌ 2-Deoxy-D-ribose 1-phosphate + Guanine  (cytosol)
   Genes: APECO1_RS13555 or APECO1_RS25565

26. Purine-nucleoside phosphorylase (Deoxyinosine) (PUNP6), EC 2.4.2.1, 2.4.2.4
   Deoxyinosine + Phosphate ⇌ 2-Deoxy-D-ribose 1-phosphate + Hypoxanthine  (cytosol)
   Genes: APECO1_RS13555 or APECO1_RS25565

27. Thymidine phosphorylase (TMDPP), EC 2.4.2.4, 2.4.2.2
   Phosphate + Thymidine ⇌ 2-Deoxy-D-ribose 1-phosphate + Thymine  (cytosol)
   Genes: APECO1_RS25555

28. Purine-nucleoside phosphorylase (Inosine) (PUNP5), EC 2.4.2.15, 2.4.2.1
   Inosine + Phosphate ⇌ Hypoxanthine + Alpha-D-Ribose 1-phosphate  (cytosol)
   Genes: APECO1_RS13555 or APECO1_RS25565

29. Pyrimidine-nucleoside phosphorylase (uracil) (PYNP2r), EC 2.4.2.3, 2.4.2.2
   Phosphate + Uridine ⇌ Alpha-D-Ribose 1-phosphate + Uracil  (cytosol)
   Genes: APECO1_RS21885

30. Purine-nucleoside phosphorylase (Guanosine) (PUNP3), EC 2.4.2.15, 2.4.2.1
   Guanosine + Phosphate ⇌ Guanine + Alpha-D-Ribose 1-phosphate  (cytosol)
   Genes: APECO1_RS13555 or APECO1_RS25565

31. Guanine deaminase (GUAD), EC 3.5.4.3
   Guanine + H2O + H+ → Ammonium + Xanthine  (cytosol)
   Genes: APECO1_RS16370

32. Xanthine dehydrogenase (XAND), EC 1.17.1.4
   H2O + Nicotinamide adenine dinucleotide + Xanthine → H+ + Nicotinamide adenine dinucleotide - reduced + Urate  (cytosol)
   Genes: APECO1_RS16285 and APECO1_RS16290 and xdhC

33. Xanthine phosphoribosyltransferase (XPPT), EC 2.4.2.8, 2.4.2.22
   5-Phospho-alpha-D-ribose 1-diphosphate + Xanthine → Diphosphate + Xanthosine 5'-phosphate  (cytosol)
   Genes: APECO1_RS01355

34. 5'-nucleotidase (XMP) (NTD10), EC 3.1.3.5
   H2O + Xanthosine 5'-phosphate → Phosphate + Xanthosine  (cytosol)
   Genes: APECO1_RS15615

35. Xanthosine hydrolase (XTSNH), EC 3.2.2.1
   H2O + Xanthosine → D-Ribose + Xanthine  (cytosol)
   Genes: APECO1_RS00150

36. Guanine phosphoribosyltransferase (GUAPRT), EC 2.4.2.8, 2.4.2.7, 2.4.2.22
   Guanine + 5-Phospho-alpha-D-ribose 1-diphosphate → GMP + Diphosphate  (cytosol)
   Genes: APECO1_RS01355 or APECO1_RS00685

37. Guanylate kinase (GMP:ATP) (GK1), EC 2.7.4.8
   ATP + GMP ⇌ ADP + GDP  (cytosol)
   Genes: APECO1_RS20835

38. 5'-nucleotidase (GMP) (NTD9), EC 3.1.3.5
   GMP + H2O → Guanosine + Phosphate  (cytosol)
   Genes: APECO1_RS15615

39. Guanosine kinase (GSNK), EC 2.7.1.73
   ATP + Guanosine → ADP + GMP + H+  (cytosol)
   Genes: APECO1_RS02425

40. Dihydrouracil dehydrogenase (NAD) (DURADx), EC 1.3.1.1
   5,6-dihydrouracil + Nicotinamide adenine dinucleotide ⇌ H+ + Nicotinamide adenine dinucleotide - reduced + Uracil  (cytosol)
   Genes: APECO1_RS12005 and APECO1_RS12000

41. Pyrimidine oxygenase (PYROX)
   H+ + Nicotinamide adenine dinucleotide - reduced + O2 + Uracil → Nicotinamide adenine dinucleotide + Ureidoacrylate peracid  (cytosol)
   Genes: APECO1_RS05120 and APECO1_RS05095

42. Peroxyureidoacrylate hydrolase (URACPAH), EC 3.5.1.110
   H2O + Ureidoacrylate peracid → Carbamate + H+ + Peroxyaminoacrylate  (cytosol)
   Genes: APECO1_RS05115

43. Carbamate deaminase (CBMD), EC 4.2.1.104, 3.5.1.110
   Carbamate + 2 H+ → CO2 + Ammonium  (cytosol)
   Genes: none (spontaneous)

44. Peroxyaminoacrylate reductase (POAACR)
   Nicotinamide adenine dinucleotide - reduced + Peroxyaminoacrylate → 3-Aminoacrylate + H2O + Nicotinamide adenine dinucleotide  (cytosol)
   Genes: APECO1_RS05110

45. 3-aminoacrylate hydrolase (3AMACHYD), EC 3.5.1.-
   3-Aminoacrylate + H2O + H+ → Malonate semialdehyde + Ammonium  (cytosol)
   Genes: APECO1_RS05105

46. Malonic semialdehyde reductase (MSAR), EC 1.1.1.298, 1.1.1.-
   H+ + Malonate semialdehyde + Nicotinamide adenine dinucleotide phosphate - reduced → 3-Hydroxypropanoate + Nicotinamide adenine dinucleotide phosphate  (cytosol)
   Genes: APECO1_RS05100 or APECO1_RS08465

47. Uracil phosphoribosyltransferase (UPPRT), EC 2.4.2.9
   5-Phospho-alpha-D-ribose 1-diphosphate + Uracil → Diphosphate + UMP  (cytosol)
   Genes: APECO1_RS13910

48. 5'-nucleotidase (UMP) (NTD2), EC 3.1.3.5
   H2O + UMP → Phosphate + Uridine  (cytosol)
   Genes: APECO1_RS15615 or APECO1_RS25215

49. Uridine kinase (GTP:Uridine) (URIK2), EC 2.7.1.48
   GTP + Uridine → GDP + H+ + UMP  (cytosol)
   Genes: APECO1_RS11465

50. UMP kinase (UMPK), EC 2.7.4.4, 2.7.4.22, 2.7.4.14
   ATP + UMP ⇌ ADP + UDP  (cytosol)
   Genes: APECO1_RS04660 or APECO1_RS00905

51. Insosine kinase (INSK), EC 2.7.1.73
   ATP + Inosine → ADP + H+ + IMP  (cytosol)
   Genes: APECO1_RS02425

52. Ap5A hydrolase (AP5AH), EC 3.6.1.61
   P1,P5-Bis(5'-adenosyl) pentaphosphate + H2O → ADP + ATP + 2 H+  (cytosol)
   Genes: APECO1_RS00285

53. Ap4A synthetase (AP4AS), EC 2.7.7
   2 ATP + H+ → P1,P4-Bis(5'-adenosyl) tetraphosphate + Diphosphate  (cytosol)
   Genes: APECO1_RS16410

54. Ap4A hydrolase (AP4AH), EC 3.6.1.41
   P1,P4-Bis(5'-adenosyl) tetraphosphate + H2O → 2 ADP + 2 H+  (cytosol)
   Genes: APECO1_RS00285

55. ATP amine hydrolysis (spontaneous) (ATPHs), EC 3.5.4.17, 3.5.4.18
   ATP + H2O + H+ → ITP + Ammonium  (cytosol)
   Genes: none (spontaneous)

56. Adentylate kinase (ITP) (ADK4)
   AMP + ITP ⇌ ADP + IDP  (cytosol)
   Genes: APECO1_RS02410

57. Nucleoside triphosphate pyrophosphorylase (itp) (NTPP9), EC 3.6.1.8, 3.6.1.-, 3.6.1.9
   H2O + ITP → H+ + IMP + Diphosphate  (cytosol)
   Genes: APECO1_RS16735

58. Nucleoside-triphosphatase (ITP) (NTP10), EC 3.6.1.5
   H2O + ITP → H+ + IDP + Phosphate  (cytosol)
   Genes: APECO1_RS24210 or APECO1_RS25625

59. Cytidylate kinase (CMP) (CYTK1), EC 2.7.4.25, 2.7.4.14
   ATP + CMP ⇌ ADP + CDP  (cytosol)
   Genes: APECO1_RS04660

60. Nucleoside-diphosphate kinase (ATP:CDP) (NDPK3), EC 2.7.4.6
   ATP + CDP ⇌ ADP + CTP  (cytosol)
   Genes: APECO1_RS14290 or APECO1_RS02410

61. Nucleoside triphosphate pyrophosphorylase (ctp) (NTPP4), EC 3.6.1.8, 3.6.1.9, 3.6.1.65
   CTP + H2O → CMP + H+ + Diphosphate  (cytosol)
   Genes: APECO1_RS09425 or APECO1_RS15780

62. Nucleoside-triphosphatase (CTP) (NTP5), EC 3.6.1.5, 3.6.1.15
   CTP + H2O → CDP + H+ + Phosphate  (cytosol)
   Genes: APECO1_RS24210

63. Ribonucleoside-diphosphate reductase (CDP) (RNDR3), EC 1.17.4.1
   CDP + Reduced thioredoxin → DCDP + H2O + Oxidized thioredoxin  (cytosol)
   Genes: ((APECO1_RS12465 and APECO1_RS12470) and trxA) or ((APECO1_RS12465 and APECO1_RS12470) and APECO1_RS14600)

64. Cytidylate kinase (dCMP) (CYTK2), EC 2.7.4.13, 2.7.4.14, 2.7.4.25
   ATP + DCMP ⇌ ADP + DCDP  (cytosol)
   Genes: APECO1_RS04660

65. Nucleoside-diphosphate kinase (ATP:dCDP) (NDPK7), EC 2.7.4.6
   ATP + DCDP ⇌ ADP + DCTP  (cytosol)
   Genes: APECO1_RS02410 or APECO1_RS14290

66. DCTP deaminase (DCTPD), EC 3.5.4.13
   DCTP + H2O + H+ → DUTP + Ammonium  (cytosol)
   Genes: APECO1_RS11460

67. DUTP diphosphatase (DUTPDP), EC 3.6.1.-, 3.6.1.23, 3.6.1.9
   DUTP + H2O → DUMP + H+ + Diphosphate  (cytosol)
   Genes: APECO1_RS20795 or APECO1_RS12550

68. 5'-nucleotidase (dUMP) (NTD1), EC 3.1.3.5, 3.1.3.89
   DUMP + H2O → Deoxyuridine + Phosphate  (cytosol)
   Genes: APECO1_RS12735 or APECO1_RS15615 or APECO1_RS25215

69. Deoxyuridine kinase (ATP:Deoxyuridine) (DURIK1), EC 2.7.1.145, 2.7.1.21
   ATP + Deoxyuridine → ADP + DUMP + H+  (cytosol)
   Genes: APECO1_RS06555

70. Thymidylate synthase (TMDS), EC 2.1.1.45
   DUMP + 5,10-Methylenetetrahydrofolate → 7,8-Dihydrofolate + DTMP  (cytosol)
   Genes: APECO1_RS16170

71. DTMP kinase (DTMPK), EC 2.7.4.13, 2.7.4.12, 2.7.4.9
   ATP + DTMP ⇌ ADP + DTDP  (cytosol)
   Genes: APECO1_RS05540

72. Nucleoside-diphosphate kinase (ATP:dTDP) (NDPK4), EC 2.7.4.6
   ATP + DTDP ⇌ ADP + DTTP  (cytosol)
   Genes: APECO1_RS02410 or APECO1_RS14290

73. Nucleoside triphosphate pyrophosphorylase (dttp) (NTPP7), EC 3.6.1.19, 3.6.1.9
   DTTP + H2O → DTMP + H+ + Diphosphate  (cytosol)
   Genes: APECO1_RS15780 or APECO1_RS12550

74. 5'-nucleotidase (dTMP) (NTD5), EC 3.1.3.35, 3.1.3.89, 3.1.3.5
   DTMP + H2O → Phosphate + Thymidine  (cytosol)
   Genes: APECO1_RS12735 or APECO1_RS15615 or APECO1_RS25215

75. Thymidine kinase (ATP:thymidine) (TMDK1), EC 2.7.1.145, 2.7.1.21
   ATP + Thymidine → ADP + DTMP + H+  (cytosol)
   Genes: APECO1_RS06555

76. Uridylate kinase (dUMP) (URIDK2r), EC 2.7.4.13, 2.7.4.4, 2.7.4.9
   ATP + DUMP ⇌ ADP + DUDP  (cytosol)
   Genes: APECO1_RS00905

77. Nucleoside-diphosphate kinase (ATP:dUDP) (NDPK6), EC 2.7.4.6
   ATP + DUDP ⇌ ADP + DUTP  (cytosol)
   Genes: APECO1_RS14290 or APECO1_RS02410

78. Nucleoside triphosphate pyrophosphorylase (dctp) (NTPP3), EC 3.6.1.9, 3.6.1.12, 3.6.1.65
   DCTP + H2O → DCMP + H+ + Diphosphate  (cytosol)
   Genes: APECO1_RS15780 or APECO1_RS12550 or APECO1_RS09425

79. 5'-nucleotidase (dCMP) (NTD3), EC 3.1.3.5, 3.1.3.89
   DCMP + H2O → Deoxycytidine + Phosphate  (cytosol)
   Genes: APECO1_RS15615 or APECO1_RS12735

80. Deoxycytidine deaminase (DCYTD), EC 3.5.4.5
   Deoxycytidine + H2O + H+ → Deoxyuridine + Ammonium  (cytosol)
   Genes: APECO1_RS11985

81. Ribonucleoside-diphosphate reductase (CDP) (glutaredoxin) (RNDR3b)
   CDP + Glutaredoxin (reduced) → DCDP + Glutaredoxin (oxidized) + H2O  (cytosol)
   Genes: (APECO1_RS04125 and (APECO1_RS15235 and APECO1_RS15240)) or (grxC and (APECO1_RS15235 and APECO1_RS15240)) or (APECO1_RS08875 and (APECO1_RS15235 and APECO1_RS15240)) or (APECO1_RS05370 and (APECO1_RS15235 and APECO1_RS15240))

82. Ribonucleoside-triphosphate reductase (CTP) (flavodoxin) (RNTR3c2)
   CTP + 2 Flavodoxin reduced + 2 H+ → DCTP + 2 Flavodoxin semi oxidized + H2O  (cytosol)
   Genes: (APECO1_RS03335 and APECO1_RS22385 and APECO1_RS24615 and APECO1_RS24610) or (APECO1_RS16435 and APECO1_RS22385 and APECO1_RS24615 and APECO1_RS24610) or (APECO1_RS03335 and APECO1_RS24615) or (APECO1_RS16435 and APECO1_RS24615)

83. CMP nucleosidase (CMPN), EC 3.2.2.10
   CMP + H2O → Cytosine + Alpha-D-Ribose 5-phosphate  (cytosol)

84. Cytosine deaminase (CSND), EC 3.5.4.1
   Cytosine + H2O + H+ → Ammonium + Uracil  (cytosol)
   Genes: APECO1_RS01810

85. GTP amine hydrolysis (spontaneous) (GTPHs)
   GTP + H2O + H+ → Ammonium + XTP  (cytosol)
   Genes: none (spontaneous)

86. Nucleoside triphosphate pyrophosphorylase (xtp) (NTPP11), EC 3.6.1.66, 3.6.1.-
   H2O + XTP → H+ + Diphosphate + Xanthosine 5'-phosphate  (cytosol)
   Genes: APECO1_RS16735

87. Nucleoside-triphosphatase (XTP) (NTP12), EC 3.6.1
   H2O + XTP → H+ + Phosphate + XDP  (cytosol)
   Genes: APECO1_RS25625

88. Gp4G hydrolase (GP4GH)
   P1,P4-Bis(5'-guanosyl) tetraphosphate + H2O → 2 GDP + 2 H+  (cytosol)
   Genes: APECO1_RS00285

89. Guanylate cyclase (GUACYC), EC 4.6.1.2, 4.6.1.1
   GTP → 3',5'-Cyclic GMP + Diphosphate  (cytosol)

90. 3',5'-cyclic-nucleotide phosphodiesterase (PDE4), EC 3.1.4.35, 3.1.4.17
   3',5'-Cyclic GMP + H2O → GMP + H+  (cytosol)
   Genes: APECO1_RS08210

91. Nicotinate-nucleotide adenylyltransferase (NNATr), EC 2.7.7.18, 2.7.7.1
   ATP + H+ + Nicotinate D-ribonucleotide ⇌ Deamino-NAD+ + Diphosphate  (cytosol)
   Genes: APECO1_RS03105

92. Nucleoside-diphosphate kinase (ATP:GDP) (NDPK1), EC 2.7.4.6
   ATP + GDP ⇌ ADP + GTP  (cytosol)
   Genes: APECO1_RS02410 or APECO1_RS14290

93. Nucleoside-diphosphate kinase (ATP:UDP) (NDPK2), EC 2.7.4.6
   ATP + UDP ⇌ ADP + UTP  (cytosol)
   Genes: APECO1_RS02410 or APECO1_RS14290

94. Nucleoside triphosphate pyrophosphorylase (utp) (NTPP8), EC 3.6.1.8, 3.6.1.9
   H2O + UTP → H+ + Diphosphate + UMP  (cytosol)
   Genes: APECO1_RS15780

95. Ribonucleoside-triphosphate reductase (UTP) (flavodoxin) (RNTR4c2)
   2 Flavodoxin reduced + 2 H+ + UTP → DUTP + 2 Flavodoxin semi oxidized + H2O  (cytosol)
   Genes: (APECO1_RS03335 and APECO1_RS22385 and APECO1_RS24615 and APECO1_RS24610) or (APECO1_RS16435 and APECO1_RS22385 and APECO1_RS24615 and APECO1_RS24610) or (APECO1_RS03335 and APECO1_RS24615) or (APECO1_RS16435 and APECO1_RS24615)

96. 5'-nucleotidase (IMP) (NTD11pp), EC 3.1.3.5, 3.1.3.99
   H2O + IMP → Inosine + Phosphate  (periplasm)
   Genes: ushA or APECO1_RS23205

97. 5'-nucleotidase (dIMP) (periplasm) (NTD12pp)
   DIMP C10H12N4O7P + H2O → Deoxyinosine + Phosphate  (periplasm)
   Genes: ushA or APECO1_RS23205

98. Nucleoside-triphosphatase (GTP) (NTP3), EC 3.6.1.5, 3.6.5.5, 3.6.1.15, 3.6.5.3, 3.6.5.1, 3.6.5.2, 3.6.5.6, 3.6.5.4
   GTP + H2O → GDP + H+ + Phosphate  (cytosol)
   Genes: APECO1_RS24210

99. 5'-nucleotidase (CMP) (NTD4), EC 3.1.3.5, 3.1.3.91
   CMP + H2O → Cytidine + Phosphate  (cytosol)
   Genes: APECO1_RS15615

100. Cytidine deaminase (CYTD), EC 3.5.4.5
   Cytidine + H2O + H+ → Ammonium + Uridine  (cytosol)
   Genes: APECO1_RS11985

101. Cytidine kinase (GTP) (CYTDK2), EC 2.7.1.48, 2.7.1.213
   Cytidine + GTP → CMP + GDP + H+  (cytosol)
   Genes: APECO1_RS11465

102. 5'-nucleotidase (AMP) (NTD7), EC 3.1.3.5
   AMP + H2O → Adenosine + Phosphate  (cytosol)
   Genes: APECO1_RS15615

103. Adenosine deaminase (ADA), EC 3.5.4.4
   Adenosine + H2O + H+ → Inosine + Ammonium  (cytosol)
   Genes: APECO1_RS08710

104. Adenosine kinase (ADNK1), EC 2.7.1.74, 2.7.1.20
   Adenosine + ATP → ADP + AMP + H+  (cytosol)
   Genes: APECO1_RS02410

105. Nucleoside-triphosphatase (GTP) (periplasm) (NTP3pp), EC 3.6.1.5, 3.6.5.5, 3.6.1.15, 3.6.5.3, 3.6.5.1, 3.6.5.2, 3.6.5.6, 3.6.5.4
   GTP + H2O → GDP + H+ + Phosphate  (periplasm)
   Genes: APECO1_RS04995

106. Nucleoside triphosphate pyrophosphorylase (atp) (NTPP6), EC 3.6.1.8, 3.6.1.9
   ATP + H2O → AMP + H+ + Diphosphate  (cytosol)
   Genes: APECO1_RS15780

107. Nucleoside triphosphate pyrophosphorylase (gtp) (NTPP2), EC 3.6.1.8, 3.6.1.-, 3.6.1.9
   GTP + H2O → GMP + H+ + Diphosphate  (cytosol)
   Genes: APECO1_RS00535 or APECO1_RS15780

108. Nucleoside triphosphate tripolyhydrolase (NTPTP2)
   GTP + H2O → Guanosine + Inorganic triphosphate  (cytosol)
   Genes: APECO1_RS00860

109. Ribonucleoside-triphosphate reductase (ATP) (flavodoxin) (RNTR1c2)
   ATP + 2 Flavodoxin reduced + 2 H+ → DATP + 2 Flavodoxin semi oxidized + H2O  (cytosol)
   Genes: (APECO1_RS03335 and APECO1_RS22385 and APECO1_RS24615 and APECO1_RS24610) or (APECO1_RS16435 and APECO1_RS22385 and APECO1_RS24615 and APECO1_RS24610) or (APECO1_RS03335 and APECO1_RS24615) or (APECO1_RS16435 and APECO1_RS24615)

110. DATP amine hydrolysis (spontaneous) (DATPHs)
   DATP + H2O + H+ → DITP(4-) + Ammonium  (cytosol)
   Genes: none (spontaneous)

111. Nucleoside triphosphate pyrophosphorylase (ditp) (NTPP10), EC 3.6.1.66, 3.6.1.-
   DITP(4-) + H2O → DIMP C10H12N4O7P + H+ + Diphosphate  (cytosol)
   Genes: APECO1_RS16735

112. 5'-nucleotidase (dIMP) (NTD12)
   DIMP C10H12N4O7P + H2O → Deoxyinosine + Phosphate  (cytosol)
   Genes: APECO1_RS12735 or APECO1_RS15615

113. Nucleoside-triphosphatase (dITP) (NTP11)
   DITP(4-) + H2O → DIDP; 2'-deoxyinosine-5'-diphosphate(3-) + H+ + Phosphate  (cytosol)
   Genes: APECO1_RS25625

114. Nucleoside triphosphate pyrophosphorylase (datp) (NTPP5), EC 3.6.1.19, 3.6.1.9
   DATP + H2O → DAMP + H+ + Diphosphate  (cytosol)
   Genes: APECO1_RS15780 or APECO1_RS09990

115. Deoxyadenylate kinase (DADK_copy1), EC 2.7.4.11, 2.7.4.13, 2.7.4.3
   ATP + DAMP ⇌ ADP + DADP  (cytosol)
   Genes: APECO1_RS02410

116. Nucleoside-diphosphate kinase (ATP:dADP) (NDPK8), EC 2.7.4.6
   ATP + DADP ⇌ ADP + DATP  (cytosol)
   Genes: APECO1_RS02410 or APECO1_RS14290

117. 5'-nucleotidase (dAMP) (NTD6), EC 3.1.3.5, 3.1.3.89
   DAMP + H2O → Deoxyadenosine + Phosphate  (cytosol)
   Genes: APECO1_RS12735 or APECO1_RS15615

118. Deoxyadenosine deaminase (DADA), EC 3.5.4.4
   Deoxyadenosine + H2O + H+ → Deoxyinosine + Ammonium  (cytosol)
   Genes: APECO1_RS08710

119. Ribonucleoside-diphosphate reductase (UDP) (RNDR4), EC 1.17.4.1
   Reduced thioredoxin + UDP → DUDP + H2O + Oxidized thioredoxin  (cytosol)
   Genes: ((APECO1_RS12465 and APECO1_RS12470) and trxA) or ((APECO1_RS12465 and APECO1_RS12470) and APECO1_RS14600)

120. Ribonucleoside-diphosphate reductase (ADP) (RNDR1), EC 1.17.4.1
   ADP + Reduced thioredoxin → DADP + H2O + Oxidized thioredoxin  (cytosol)
   Genes: ((APECO1_RS12465 and APECO1_RS12470) and APECO1_RS14600) or ((APECO1_RS12465 and APECO1_RS12470) and trxA)

121. Ribonucleoside-diphosphate reductase (GDP) (RNDR2), EC 1.17.4.1
   GDP + Reduced thioredoxin → DGDP + H2O + Oxidized thioredoxin  (cytosol)
   Genes: ((APECO1_RS12465 and APECO1_RS12470) and trxA) or ((APECO1_RS12465 and APECO1_RS12470) and APECO1_RS14600)

122. Deoxyguanylate kinase (dGMP:ATP) (DGK1), EC 2.7.4.13, 2.7.4.12, 2.7.4.8
   ATP + DGMP ⇌ ADP + DGDP  (cytosol)
   Genes: APECO1_RS20835

123. Nucleoside-diphosphate kinase (ATP:dGDP) (NDPK5), EC 2.7.4.6
   ATP + DGDP ⇌ ADP + DGTP  (cytosol)
   Genes: APECO1_RS02410 or APECO1_RS14290

124. Nucleoside triphosphate pyrophosphorylase (dgtp) (NTPP1), EC 3.6.1.-, 3.6.1.19, 3.6.1.9
   DGTP + H2O → DGMP + H+ + Diphosphate  (cytosol)
   Genes: APECO1_RS00535 or APECO1_RS15780

125. 5'-nucleotidase (dGMP) (NTD8), EC 3.1.3.5, 3.1.3.89
   DGMP + H2O → Deoxyguanosine + Phosphate  (cytosol)
   Genes: APECO1_RS12735 or APECO1_RS15615

126. Nucleoside triphosphate tripolyhydrolase (NTPTP1), EC 3.1.5.1
   DGTP + H2O → Deoxyguanosine + Inorganic triphosphate  (cytosol)
   Genes: APECO1_RS00860

127. Ribonucleoside-diphosphate reductase (ADP) (glutaredoxin) (RNDR1b)
   ADP + Glutaredoxin (reduced) → DADP + Glutaredoxin (oxidized) + H2O  (cytosol)
   Genes: (APECO1_RS05370 and (APECO1_RS15235 and APECO1_RS15240)) or (grxC and (APECO1_RS15235 and APECO1_RS15240)) or (APECO1_RS08875 and (APECO1_RS15235 and APECO1_RS15240)) or (APECO1_RS04125 and (APECO1_RS15235 and APECO1_RS15240))

128. Ribonucleoside-triphosphate reductase (GTP) (flavodoxin) (RNTR2c2)
   2 Flavodoxin reduced + GTP + 2 H+ → DGTP + 2 Flavodoxin semi oxidized + H2O  (cytosol)
   Genes: (APECO1_RS03335 and APECO1_RS22385 and APECO1_RS24615 and APECO1_RS24610) or (APECO1_RS16435 and APECO1_RS22385 and APECO1_RS24615 and APECO1_RS24610) or (APECO1_RS03335 and APECO1_RS24615) or (APECO1_RS16435 and APECO1_RS24615)

129. Ribonucleoside-diphosphate reductase (GDP) (glutaredoxin) (RNDR2b)
   GDP + Glutaredoxin (reduced) → DGDP + Glutaredoxin (oxidized) + H2O  (cytosol)
   Genes: (APECO1_RS04125 and (APECO1_RS15235 and APECO1_RS15240)) or (grxC and (APECO1_RS15235 and APECO1_RS15240)) or (APECO1_RS05370 and (APECO1_RS15235 and APECO1_RS15240)) or (APECO1_RS08875 and (APECO1_RS15235 and APECO1_RS15240))

130. 5'-nucleotidase (dUMP) (NTD1pp), EC 3.1.3.5, 3.1.3.89
   DUMP + H2O → Deoxyuridine + Phosphate  (periplasm)
   Genes: ushA or APECO1_RS23205

131. 5'-nucleotidase (UMP) (NTD2pp), EC 3.1.3.5
   H2O + UMP → Phosphate + Uridine  (periplasm)
   Genes: ushA or APECO1_RS23205

132. 5'-nucleotidase (dCMP) (NTD3pp), EC 3.1.3.5, 3.1.3.89
   DCMP + H2O → Deoxycytidine + Phosphate  (periplasm)
   Genes: ushA or APECO1_RS23205

133. 5'-nucleotidase (CMP) (NTD4pp), EC 3.1.3.5, 3.1.3.91
   CMP + H2O → Cytidine + Phosphate  (periplasm)
   Genes: ushA or APECO1_RS23205

134. 5'-nucleotidase (dTMP) (NTD5pp), EC 3.1.3.35, 3.1.3.89, 3.1.3.5
   DTMP + H2O → Phosphate + Thymidine  (periplasm)
   Genes: ushA or APECO1_RS23205

135. 5'-nucleotidase (dAMP) (NTD6pp), EC 3.1.3.5, 3.1.3.89
   DAMP + H2O → Deoxyadenosine + Phosphate  (periplasm)
   Genes: ushA or APECO1_RS23205

136. 5'-nucleotidase (AMP) (NTD7pp), EC 3.1.3.5
   AMP + H2O → Adenosine + Phosphate  (periplasm)
   Genes: ushA or APECO1_RS23205

137. 5'-nucleotidase (dGMP) (NTD8pp), EC 3.1.3.5, 3.1.3.89
   DGMP + H2O → Deoxyguanosine + Phosphate  (periplasm)
   Genes: ushA or APECO1_RS23205

138. 5'-nucleotidase (GMP) (NTD9pp), EC 3.1.3.5
   GMP + H2O → Guanosine + Phosphate  (periplasm)
   Genes: ushA or APECO1_RS23205

139. 5'-nucleotidase (XMP) (NTD10pp), EC 3.1.3.5
   H2O + Xanthosine 5'-phosphate → Phosphate + Xanthosine  (periplasm)
   Genes: ushA or APECO1_RS23205

140. Ribonucleoside-diphosphate reductase (UDP) (glutaredoxin) (RNDR4b)
   Glutaredoxin (reduced) + UDP → DUDP + Glutaredoxin (oxidized) + H2O  (cytosol)
   Genes: (APECO1_RS04125 and (APECO1_RS15235 and APECO1_RS15240)) or (APECO1_RS05370 and (APECO1_RS15235 and APECO1_RS15240)) or (grxC and (APECO1_RS15235 and APECO1_RS15240)) or (APECO1_RS08875 and (APECO1_RS15235 and APECO1_RS15240))